Reaction: Phosphate + Sucrose <-> D-Glucose 1-phosphate + D-Fructose (SABIO-RK)

Thermoanaerobacterium thermosaccharolyticum: sucrose 6F-phosphate phosphorylase (EC 2.4.1.329), spp (D9TT09). Source: The quest for a thermostable sucrose phosphorylase reveals sucrose 6'-phosphate phosphorylase as a novel specificity (PMID 24599311).
  - Sucrose + Phosphate => D-Glucose 1-phosphate + D-Fructose; rate law Michaelis-Menten; recombinant; pH 6.5, 55 °C; Km(Sucrose) 0.0765 ± 0.0103 M, kcat/Km(Sucrose) 900 M^-1 s^-1, kcat 66.2 ± 4.5 s^-1, concentration(Phosphate) 0.1 M, concentration(Sucrose) 0.35 M
  - Sucrose + Phosphate => D-Fructose + D-Glucose 1-phosphate; rate law Michaelis-Menten; recombinant; pH 6.5, 55 °C; Km(Phosphate) 0.0069 ± 0.0006 M, kcat 59.3 ± 3.1 s^-1, kcat/Km(Phosphate) 8600 M^-1 s^-1, concentration(Phosphate) 0.1 M, concentration(Sucrose) 0.35 M
  - D-Glucose 1-phosphate + D-Fructose => Phosphate + Sucrose; rate law Michaelis-Menten; recombinant; pH 6, 55 °C; concentration(D-Fructose) 0.2 M, concentration(D-Glucose 1-phosphate) 0.1 M, Km(D-Glucose 1-phosphate) 0.0156 ± 0.0018 M, kcat 14.4 ± 0.7 s^-1, kcat/Km(D-Glucose 1-phosphate) 900 M^-1 s^-1
  - D-Fructose + D-Glucose 1-phosphate => Phosphate + Sucrose; rate law Michaelis-Menten; recombinant; pH 6, 55 °C; concentration(D-Glucose 1-phosphate) 0.1 M, kcat/Km(D-Fructose) 400 M^-1 s^-1, concentration(D-Fructose) 0.2 M, kcat 16.9 ± 1.3 s^-1, Km(D-Fructose) 0.0416 ± 0.0053 M